Candidate Homo sapiens genes, from OCR of the figure and alias matching: TLR9, IL1B, IRF3

Caption: Mechanisms by which mitochondrial DNA activates innate immunity. Mitochondrial DNA (mtDNA) released from mitochondria following cell damage and stress (e.g. cationic carriers) can activate TLR9 in endosomes, leading to the transcription of pro-inflammatory cytokine genes and increased release of pro-inflammatory cytokines, including MMP-8, TNF-α, IL-6 and IL-1β. In addition, mtDNA escaped into the cytosol after herpes virus infection, can be detected by the cGAS-cGAMP-STING pathway, which results in TBK1-IRF3-dependent expression of type I interferon (IFN I) and dampening viral replication. However, the activation of caspases involved in the intrinsic pathway of apoptosis (caspase-3, caspase-7 and caspase-9) can prevent the activation of IFN response. Moreover, stimulation such as ATP induces mitochondrial dysfunction resulting in mtDNA release into the cytoplasm, where it binds to and activates the NLRP3 inflammasome. Interaction with the adaptor protein Asc and procaspase-1, the NLRP3 inflammasome enables the recruitment and activation of caspase-1, which cleaves pro-IL-1β and pro-IL-18 into their bioactive mature forms. On the other hand, microtubule-associated protein 1 light chain 3B (LC3B)/Beclin 1-mediated autophagy are involved in the clearance of mtDNA, and thus negatively regulating the NLRP3 inflammasome activation
Paper: Mitochondrial DNA in the regulation of innate immune responses. Chunju Fang, et al. Protein Cell. 2016 Jan;7(1):11-16. PMC4707157, F1
Pathway figure: Mechanisms by which mitochondrial DNA activates innate immunity
